Sperm-associated antigen 1 (gene SPAG1, UniProt Q07617, HMDBP08582, locus 8q22.2); also called HSD-3.8, Infertility-related sperm protein Spag-1

Organism: Homo sapiens
Location: Cytoplasm
General function: Involved in binding
Specific function: Plays a role in fertilization. Binds GTP and has GTPase activity
Domains: TPR_1 (PF00515)

Associated metabolites
Guanosine triphosphate

Gene Ontology
Function: binding

References
PMID 15489334, PMID 18669648, PMID 16421571, PMID 12509440, PMID 11517287, PMID 1299558